Overview of senescence pathways
Nevus Senescence. Andrew L. Ross, et al. ISRN Dermatol. 2011;2011:642157. PMC3262546, F2

Overview of senescence pathways. Stimuli and cellular mechanisms responsible for the various stages of senescence. Each phase of senescence prevents cells from undergoing further cell division. M0 can occur through multiple mechanisms, and the relative contribution of each is a function of the factors driving mitogenic stimulation (e.g., BRAF versus HRAS mutation). M0 appears to be driven predominantly by the p16/Rb pathway in melanoma. a: Unfolded protein response (unique to HRAS mutant-positive cells).

Text mining of the figure suggests these Homo sapiens genes: CDKN2A, H3P10, S100A9, CDK2AP2, SUB1, RPP14, LAMTOR2, SF3B6, H3P8, CDKN1A, TCEAL1, NSG1, H3P16, TP53, TP63, TP73
